Operon: murG to sbp operon
Species: Bacillus subtilis 168
Database: SubtiWiki

Genes in order:
1. murG (BSU_15220): UDP-N-acetylglucosamine-N-acetylmuramyl-(pentapeptide)pyrophosphoryl-undecaprenol N-acetylglucosamine transferase
2. murB (BSU_15230): UDP-N-acetylenolpyruvoylglucosamine reductase
3. divIB (BSU_15240): cell-division protein, member of the divisome
4. ylxW (BSU_15250): unknown
5. ylxX (BSU_15260): unknown
6. sbp (BSU_15270): unknown

Sigma factor: sigA, sigE, sigM
Repressed by: spoIIID
Negative regulation: stringent response
